Organism: Mus musculus
Source: TRRUST v2
Content: regulatory links found by sentence-based text mining and checked by hand

Activated targets (4):
- Acta2 (actin alpha 2, smooth muscle, aorta): PMID 19797053
- Mylk (myosin, light polypeptide kinase): PMID 15550397
- Tagln (transgelin): PMID 16224064, 22398275
- Tgfb1i1 (transforming growth factor beta 1 induced transcript 1): PMID 21984848

Transcription factor: Myocd (myocardin)
